# CLTC
Type: protein
Organism: Homo sapiens
Identifier: Q00610
Protein name: Clathrin heavy chain 1

Curated causal relations that act on it:
1. ATG16L1 (Autophagy-related protein 16-1) up-regulates CLTC by binding.
  Evidence (PMID 20639872; Homo sapiens): Clathrin heavy-chain interacts with atg16l1, and is involved in the formation of atg16l1-positive early autophagosome precursors.
2. PICALM (Phosphatidylinositol-binding clathrin assembly protein) up-regulates CLTC by binding.
  Evidence (PMID 16491119; Homo sapiens): Calm interacts with the clathrin heavy chain through its c-terminal third and with phophoinositides through its ap180 n-terminal homology (anth) domain, promoting assembly of clathrin triskelia into clathrin cagesin vitro
3. GAK (Cyclin-G-associated kinase) up-regulates the activity of CLTC by phosphorylation at Thr606 (ILGNQMFtHYDRAHI).
  Evidence (PMID 31272276; Mus musculus): Clathrin heavy chain (CHC) was phosphorylated at T606 by its association partner cyclin G-associated kinase (GAK). This phosphorylation was required for proper cell proliferation and tumor growth of cells implanted into nude mice.
4. SRC (Proto-oncogene tyrosine-protein kinase Src) up-regulates CLTC by phosphorylation at Tyr1477 (LFITEEDyQALRTSI).
  Evidence (PMID 10089883; Homo sapiens): Egf-mediated clathrin phosphorylation is followed by clathrin redistribution to the cell periphery and is the product of downstream activation of src kinase by egf receptor (egfr) signaling